MYB-EP300
Signalling relations curated in SPIKE. Organism: Homo sapiens.
Involved in regulation of transcription (promotion of transcription).Seminars in Immunology 20 (2008) 247-256

Complex with members: MYB, EP300